Janus-like role of proline metabolism in cancer
The Janus-like role of proline metabolism in cancer. Lynsey Burke, et al. Cell Death Discov. 2020;6:104. PMC7560826, F1

A The proline metabolic pathway. The NEAA L-proline is formed through reduction of precursor P5C that is obtained via two pathways, from glutamine in the mitochondria and from ornithine in the cytosol. B Chemical structures of the proline metabolic pathway intermediates. Note the secondary amine group in proline is different from that of other amino acids. Produced in Chemdraw.

Candidate Homo sapiens genes, from OCR of the figure and alias matching: PYCR1, PYCR2, PRODH, PYCR3, OAT
